Reaction: Monogalactosyldiacylglycerol (1-(9Z)-octadecenoyl,2-hexadecanoyl, 18:1(9Z)/16:0) + an oxidized ferredoxin [iron-sulfur] cluster + O2 + 4 NADPH = Monogalactosyldiacylglycerol (1-(9Z)-octadecenoyl,2-(7Z)-hexadecenoyl, 18:1(9Z)/16:1(7Z)) + a reduced ferredoxin [iron-sulfur] cluster + 4 NADP(+) + 2 H2O
Not balanced or not checked.
Compounds:
- Monogalactosyldiacylglycerol (1-(9Z)-octadecenoyl,2-hexadecanoyl, 18:1(9Z)/16:0) (MNXM146593; biggM:mgdg1819Z160)
- an oxidized ferredoxin [iron-sulfur] cluster (MNXM178; metacycM:Oxidized-ferredoxins), Fe2S2*8, charge 2, SMILES [*][*][Fe+3]1([*][*])[S-2][Fe+3]([*][*])([*][*])[S-2]1
- O2 (MNXM735438; chebi:15379), O2, charge 0, SMILES O=O
- NADPH (MNXM738702; chebi:57783), C21H26N7O17P3, charge -4, SMILES NC(=O)C1=CN([C@@H]2O[C@H](COP(=O)([O-])OP(=O)([O-])OC[C@H]3O[C@@H](N4C=NC5=C4N=CN=C5N)[C@H](OP(=O)([O-])[O-])[C@@H]3O)[C@@H](O)[C@H]2O)C=CC1
- Monogalactosyldiacylglycerol (1-(9Z)-octadecenoyl,2-(7Z)-hexadecenoyl, 18:1(9Z)/16:1(7Z)) (MNXM147156; biggM:mgdg1819Z1617Z)
- a reduced ferredoxin [iron-sulfur] cluster (MNXM169; metacycM:Reduced-ferredoxins), Fe2S2*8, charge 1, SMILES [*][*][Fe+2]1([*][*])[S-2][Fe+3]([*][*])([*][*])[S-2]1
- NADP(+) (MNXM5; chebi:58349), C21H25N7O17P3, charge -3, SMILES NC(=O)C1=CC=C[N+]([C@@H]2O[C@H](COP(=O)([O-])OP(=O)([O-])OC[C@H]3O[C@@H](N4C=NC5=C4N=CN=C5N)[C@H](OP(=O)([O-])[O-])[C@@H]3O)[C@@H](O)[C@H]2O)=C1
- H2O (WATER; mnx:WATER), H2O, charge 0, SMILES [H]O[H]

The same reaction in each source database:
- BiGG: Reduced ferredoxin + 2 H2O H2O + Monogalactosyldiacylglycerol (1-(9Z)-octadecenoyl,2-(7Z)-hexadecenoyl, 18:1(9Z)/16:1(7Z)) + 4 Nicotinamide adenine dinucleotide phosphate = Oxidized ferredoxin + Monogalactosyldiacylglycerol (1-(9Z)-octadecenoyl,2-hexadecanoyl, 18:1(9Z)/16:0) + 4 Nicotinamide adenine dinucleotide phosphate - reduced + O2 O2
- ModelSEED: 4 NADPH + O2 + Oxidizedferredoxin + Monogalactosyldiacylglycerol (1-(9Z)-octadecenoyl,2-hexadecanoyl, 18:1(9Z)/16:0) = 2 H2O + 4 NADP + Reducedferredoxin + Monogalactosyldiacylglycerol (1-(9Z)-octadecenoyl,2-(7Z)-hexadecenoyl, 18:1(9Z)/16:1(7Z))

Names: Monogalatcosyldiacylglycerol palmitate delta7-desaturase (18:1(9Z)/16:1(7Z)); monogalatcosyldiacylglycerol palmitate delta7-desaturase (18:1(9Z)/16:1(7Z)); R_MGDGD7DS1819Z1617Z

Source identifiers: BiGG MGDGD7DS1819Z1617Z, ModelSEED rxn34973
MetaNetX MNXR101528
